# Core mediator complex
Organism: Drosophila melanogaster
Complex Portal accession: CPX-2308

Plays an essential role in gene expression regulation by acting as a bridge between DNA-binding transcription factors and the RNA polymerase II (RNAPII) transcription machinery, serving as a central scaffold within the pre-initiation complex. The Mediator complex is also targeted by sequence-specific, DNA-binding transcription factors and appears to regulate RNAPII at both the initiation and elongation stages of transcription. The Mediator complex, having a compact conformation in its free form, is recruited to promoters by direct interactions with regulatory proteins and unfolds to an extended conformation and partially surrounds RNAPII specifically interacting with the unphosphorylated form of its C-terminal domain. The Mediator complex dissociates from the RNA polymerase II holoenzyme and stays at the promoter when transcriptional elongation begins. Reversibly associates with the CKM complex (CPX-7701). Mediator lacking the CKM complex has a stimulatory effect on basal transcription. In contrast, Mediator containing the sub-complex represses basal transcription.

Properties: Organized into three sub-modules, termed Head, Middle and Tail which form self-contained segments of the Mediator structure connected by relatively small interfaces. The Mediator head module contains MED6, MED8, MED11, MED17, MED18, MED20, MED22, MED27, MED28, MED29 AND MED30 the middle module contains MED1, MED4, MED7, MED9, MED10, MED19,MED21, MED26 AND MED31, and the tail module contains MED23, MED24, MED25, MED14, MED15 and MED16. Interaction with RNAPII requires large conformational rearrangements made possible by changes at the module interfaces.

Gene Ontology: positive regulation of DNA-templated transcription (GO:0045893); transcription coactivator activity (GO:0003713); nucleus (GO:0005634); core mediator complex (GO:0070847)

Components:
MED9 (Mediator of RNA polymerase II transcription subunit 9, UniProt A1ZB42)
MED8 (Mediator of RNA polymerase II transcription subunit 8, UniProt A1ZBT5)
MED20 (Mediator of RNA polymerase II transcription subunit 20, UniProt P91641)
ix (Mediator of RNA polymerase II transcription subunit 29, UniProt Q7KBL8)
MED31 (Mediator of RNA polymerase II transcription subunit 31, UniProt Q8IH24)
MED6 (Mediator of RNA polymerase II transcription subunit 6, UniProt Q8MSX2)
MED10 (Mediator of RNA polymerase II transcription subunit 10, UniProt Q9GYU7)
MED7 (Mediator of RNA polymerase II transcription subunit 7, UniProt Q9GYV9)
MED22 (Mediator of RNA polymerase II transcription subunit 22, UniProt Q9V439)
MED26 (Mediator of RNA polymerase II transcription subunit 26, UniProt Q9V4F9)
MED28 (Mediator of RNA polymerase II transcription subunit 28, UniProt Q9VBQ9)
MED25 (Mediator of RNA polymerase II transcription subunit 25, UniProt Q9VDR1)
MED17 (Mediator of RNA polymerase II transcription subunit 17, UniProt Q9VEC1)
MED27 (Mediator of RNA polymerase II transcription subunit 27, UniProt Q9VNG0)
MED1 (Mediator of RNA polymerase II transcription subunit 1, UniProt Q9VP05)
MED4 (Mediator of RNA polymerase II transcription subunit 4, UniProt Q9VS38)
MED24 (Mediator of RNA polymerase II transcription subunit 24, UniProt Q9VSF2)
MED19 (Mediator of RNA polymerase II transcription subunit 19, UniProt Q9VVL6)
MED11 (Mediator of RNA polymerase II transcription subunit 11, UniProt Q9VVS4)
MED30 (Mediator of RNA polymerase II transcription subunit 30, UniProt Q9W0P3)
MED14 (Mediator of RNA polymerase II transcription subunit 14, UniProt Q9W0P8)
MED23 (Mediator of RNA polymerase II transcription subunit 23, UniProt Q9W1X7)
MED16 (Mediator of RNA polymerase II transcription subunit 16, UniProt Q9W278)
MED21 (Mediator of RNA polymerase II transcription subunit 21, UniProt Q9W5P1)
MED18 (Mediator of RNA polymerase II transcription subunit 18, UniProt Q9XZT1)
MED15 (Mediator of RNA polymerase II transcription subunit 15, UniProt Q9Y149)

Evidence: biological system reconstruction evidence based on inference from background scientific knowledge used in manual assertion (ECO:0005547)
References: PMID 35725906, PMID 15175151, PMID 11090137